Pathway figure: N-PMIplus@CA design and its antitumor mechanism
Paper: Dual-targeted N-PMIplus@CA nanoplatform for concurrent MDM2 and β-catenin inhibition in p53 wild-type lung adenocarcinoma. Ni Zhao, et al. Mater Today Bio. 2025 Oct;34(NA). PMC12320182, F1

Caption: Schematic diagram of the N-PMIplus@CA design and its antitumor mechanism. N-PMIplus@CA incorporates a composite peptide, N-PMIplus, that links an optimized β-catenin H1 helix combined with the MDM2 antagonist peptide and the Wnt signaling pathway inhibitor carnosic acid (CA), which self-assembles to form nanoparticles. N-PMIplus@CA exerts its antitumor effects by simultaneously targeting MDM2 and β-catenin, thereby restoring p53 levels in tumor tissues and suppressing the Wnt signaling pathway, resulting in a synergistic antitumor outcome
